Pathway: riboflavin biosynthesis
Organism: Salmonella heidelberg (strain SL476)

Class: Cofactor biosynthesis

Sub-pathway: 2-hydroxy-3-oxobutyl phosphate from D-ribulose 5-phosphate
Step 1 of 1: 3,4-dihydroxy-2-butanone 4-phosphate synthase, gene ribB (SeHA_C3446), UniProt B4TI45, EC 4.1.99.12
  D-ribulose 5-phosphate = (2S)-2-hydroxy-3-oxobutyl phosphate + formate + H(+) [RHEA:18457]
  Cofactors: Mg(2+), Mn(2+)
  Evidence for the pathway: by sequence model

Sub-pathway: riboflavin from 2-hydroxy-3-oxobutyl phosphate and 5-amino-6-(D-ribitylamino)uracil
Step 1 of 2: 6,7-dimethyl-8-ribityllumazine synthase, gene ribH (SeHA_C0519), UniProt B4T8Q8, EC 2.5.1.78
  (2S)-2-hydroxy-3-oxobutyl phosphate + 5-amino-6-(D-ribitylamino)uracil = 6,7-dimethyl-8-(1-D-ribityl)lumazine + phosphate + 2 H2O + H(+) [RHEA:26152]
  Evidence for the pathway: by sequence model
